Compound: Short-chain acyl-CoA
KEGG compound C20675

## Properties
- Formula: C24H39N7O17P3SR

## Reactions
- Short-chain acyl-CoA + Electron-transferring flavoprotein <=> Short-chain trans-2,3-dehydroacyl-CoA + Reduced electron-transferring flavoprotein (R01178, EC 1.3.8.1)

## Comment
- Generic compound in reaction hierarchy

## Cross-references
- PubChem: 172232395
